Deoxy-MupW-Product (cpd36864) in ModelSEED biochemistry

formula C31H52N3O14PR2S, charge 0; SMILES *[NH2+][C@@H](COP(=O)([O-])OCC(C)(C)[C@@H](O)C(=O)NCCC(=O)NCCSC(=O)/C=C(\C)C[C@@H]1OC[C@](O)(C/C=C/[C@@H](C)[C@H](C)O)[C@@H](O)[C@H]1O)C(*)=O

Synonyms: a (2E)-3-methyl-4-[(2S,3R,4S,5R)-3,4,5-trihydroxy-5-[(2E,4R,5S)-5-hydroxy-4-methylhex-2-en-1-yl]oxan-2-yl]but-2-enoyl-[acp]

MetaCyc Deoxy-MupW-Product

Formed in:
- O2 + MupK-Product <=> H2O + Deoxy-MupW-Product (rxn44066)
Consumed in:
- H2O + Deoxy-MupW-Product + 9-Hydroxynonanoyl-ACP <=> H+ + 2 ACP + deoxypseudomonate B (rxn40988)